a (2E)-dec-2-enoyl-[acp domain within a fatty acid synthase] (cpd48970) in ModelSEED biochemistry

formula C24H42N3O9PR2S, charge 0; SMILES *[NH2+][C@@H](COP(=O)([O-])OCC(C)(C)[C@@H](O)C(=O)NCCC(=O)NCCSC(=O)/C=C/CCCCCCC)C(*)=O

MetaCyc Trans-D2-decenoyl-TYPE-I-FAS-ACPs

Formed in:
- a (3R)-3-hydroxydecanoyl-[acp domain within a fatty acid synthase] <=> H2O + a (2E)-dec-2-enoyl-[acp domain within a fatty acid synthase] (rxn57509)
- NADP + a decanoyl-[acp domain within a fatty acid synthase] <=> NADPH + H+ + a (2E)-dec-2-enoyl-[acp domain within a fatty acid synthase] (rxn57784)